Wnt signaling pathway involvement in cancer and neurodegeneration
A common biological mechanism in cancer and Alzheimer’s disease?. Maria I Behrens, et al. Curr Alzheimer Res. ;6(3):196-204. PMC2810550, F2

The wnt signaling pathway involvement in cancer and neurodegeneration. When wnt binds to the LRP-frizzled receptor in the surface of the cell,β-catenin is stabilized promoting expression of wnt target genes and proliferation. Subtle disequilibrium in any step of the pathway in a manner that determines activation of the pathway, such as increased expression or polimorphisms that induce activation of wnt or β-catenin would favor cancer development, preventing neurodegeneration. On the contrary, conditions that induce inactivation of the pathway would favor the development of Alzheimer’s disease or other degenerative disorder, and as a consequence protect from cancer development.

Text mining of the figure suggests these Homo sapiens genes: LRP6, LRP5, APC, CTNNB1
